tri-acyl estolide (cpd34672) in ModelSEED biochemistry

formula C57H102O9, charge 0, mass 931.427; SMILES O=C(CCCCCCC/C=C\CCCCCCCCO)OCCCCCCCC/C=C\CCCCCCCC(=O)OC[C@H](CO)OC(=O)CCCCCCC/C=C\C/C=C\CCCCCO; InChIKey ZQPBAVRTRJHDII-USITZPDMSA-N

MetaCyc CPD-17374

Formed in:
- 1-[18-hydroxyoeoyl]-2-[18-hydroxy-linoleoyl]-sn-glycerol + (9Z)-18-hydroxyoctadec-9-enoyl-CoA <=> CoA + tri-acyl estolide (rxn47782)
Consumed in:
- 18-hydroxylinoleoyl-CoA + tri-acyl estolide <=> CoA + estolide (rxn41407)